Pathway: thiamine diphosphate biosynthesis
Organism: Coxiella burnetii (strain RSA 493 / Nine Mile phase I)

Class: Cofactor biosynthesis

Member: Phosphomethylpyrimidine synthase, gene thiC (CBU_0330), UniProt Q83EJ0, EC 4.1.99.17
  5-amino-1-(5-phospho-beta-D-ribosyl)imidazole + S-adenosyl-L-methionine = 4-amino-2-methyl-5-(phosphooxymethyl)pyrimidine + CO + 5'-deoxyadenosine + formate + L-methionine + 3 H(+) [RHEA:24840]
  Cofactors: [4Fe-4S] cluster
  Evidence for the pathway: by sequence model
Member: Thiazole synthase, gene thiG (CBU_0333), UniProt Q83EI7, EC 2.8.1.10
  [ThiS sulfur-carrier protein]-C-terminal-Gly-aminoethanethioate + 2-iminoacetate + 1-deoxy-D-xylulose 5-phosphate = [ThiS sulfur-carrier protein]-C-terminal Gly-Gly + 2-[(2R,5Z)-2-carboxy-4-methylthiazol-5(2H)-ylidene]ethyl phosphate + 2 H2O + H(+) [RHEA:26297]
  Location: Cytoplasm
  Function: Catalyzes the rearrangement of 1-deoxy-D-xylulose 5-phosphate (DXP) to produce the thiazole phosphate moiety of thiamine. Sulfur is provided by the thiocarboxylate moiety of the carrier protein ThiS. In vitro, sulfur can be provided by H(2)S.
  Evidence for the pathway: by sequence model
Member: Probable tRNA sulfurtransferase, gene thiI (CBU_1181), UniProt Q83CD9, EC 2.8.1.4
  [ThiI sulfur-carrier protein]-S-sulfanyl-L-cysteine + a uridine in tRNA + 2 reduced [2Fe-2S]-[ferredoxin] + ATP + H(+) = [ThiI sulfur-carrier protein]-L-cysteine + a 4-thiouridine in tRNA + 2 oxidized [2Fe-2S]-[ferredoxin] + AMP + diphosphate [RHEA:24176]
  [ThiS sulfur-carrier protein]-C-terminal Gly-Gly-AMP + S-sulfanyl-L-cysteinyl-[cysteine desulfurase] + AH2 = [ThiS sulfur-carrier protein]-C-terminal-Gly-aminoethanethioate + L-cysteinyl-[cysteine desulfurase] + A + AMP + 2 H(+) [RHEA:43340]
  Location: Cytoplasm
  Evidence for the pathway: by sequence model
